Text mining of the figure suggests these Homo sapiens genes: AKT1, MLST8, MMP9, DEPTOR

Caption: mTOR per se is a Ser/Thr protein kinase as noted by the two lobes KD called the KD N-lobe and the KD C-lobe. It has 20 tandem HEAT repeat domains near its N-terminus, to be followed by FAT domain, FRB domain, LBE domain and FATC domain at its C-terminus. The critical binding partner to create mTORC1 is Raptor, which together with mLST8, PRAS40, DEPTOR and FKBP12 that bind to the corresponding domains in mTOR constitute the rapamycin sensitive mTORC1. The critical binding partner to create mTORC2 is Rictor, which together with SIN1, mLST8, DEPTOR and Protor1/2 which bind to the corresponding domains in mTOR constitute the rapamycin insensitive mTORC2. Based on recent studies in the testis, the signaling proteins and pathways that modulate Sertoli cell BTB dynamics are also shown (see text for details). It is noted that the signaling pathways depicted herein are highly simplified and based on recent studies in the testis, readers should seek additional information in recent reviews from other investigators in the field, which are cited in text. Abbreviations used: Akt; transforming retrovirus Akt8, an onocogene, also known as PKB; Arp2/3 complex, actin-related protein 2/3 complex; ATM, Ataxia telangiectasia mutated containing Ser/Thr protein kinase intrinsic activity; C-lobe, C-terminal lobe; DEP, Dishevelled, Egl-10 and Pleckstrin; DEPTOR, DEP domain-containing mTOR-interacting protein; EF3, elongating factor 3; FAT domain, FRAP, ATM, TRAP domain; FATC, FAT domain at the C-terminus; FKBP12, FK506/rapamycin-binding protein; HEAT, Huntington, EF3, PP2A, TOR1; FRAP, FKBP rapamycin associated protein; FRB, FKBP132 rapamycin binding; KD, kinase domain; LBE, binding site for mLST8; mLST8, mammalian lethal with SEC thirteen 8, also known as mTOR associated protein LST8 homolog; N-lobe, N-terminal lobe; PKB, protein kinase B; PKC-α, protein kinase C-α; PP2A, protein phosphatase 2A; PRAS40, proline-rich Akt/PKB substrate 40 kDa; Protor1/2, protein observed with Rictor 1 and 2; Rac1, Ras-related C3 botulinum toxin substrate 1, a small GTPase; Raptor, regulatory-associated protein of mTOR; Rictor, rapamycin-insensitive companion of mTOR, a scaffolding protein; rpS6, ribosomal protein S6; SAPK, stress-activated protein kinase; SIN1, SAPK-interacting protein 1; TOR1, yeast kinase target of rapamycin 1; TRAP, thrombospondin-related anonymous protein.
Paper: Mammalian target of rapamycin complex (mTOR) pathway modulates blood-testis barrier (BTB) function through F-actin organization and gap junction. Nan Li, et al. Histol Histopathol. ;31(9):961-968. PMC4938759, Figure 1
Pathway figure: Mammalian target of rapamycin complex (mTOR) pathway modulates blood-testis barrier (BTB) function through F-actin organization and gap junction
